Early Changes in [18F]FDG Uptake as a Readout for PI3K/Akt/mTOR Targeted Drugs in HER-2-Positive Cancer Xenografts
Early Changes in [18F]FDG Uptake as a Readout for PI3K/Akt/mTOR Targeted Drugs in HER-2-Positive Cancer Xenografts. Yanina Dockx, et al. Mol Imaging. 2021;2021:5594514. PMC8169268, F8

Schematic overview of the link between the PI3K/Akt/mTOR pathway and the Ras/MEK/ERK pathway. Growth factors bind receptor tyrosine kinases, which activate both the Ras/MEK/ERK and the PI3K/Akt/mTOR pathway, by regulating a cascade of phosphorylations. PI3K recruits and activates Akt on T308. Thereafter, phosphorylated Akt stimulates mTORC1 and mTORC2. Together with the phosphorylation of T308 by PI3K, S473 phosphorylation by mTORC2 is necessary for full Akt activation. After full activation of Akt, mTORC1 causes phosphorylation on T389 for pS6. mTORC1 initiates two negative feedback loops, firstly to Akt and secondly to IRS. Upon binding to receptor tyrosine kinases, the Ras/MEK/ERK pathway is also activated, eventually leading to activation of pS6 on S235/236. As known, activation of pS6 has an effect on cellular proliferation and glucose metabolism through upregulation of the expression of GLUT1.
